Sodium Selenite
Danio rerio, Comparative Toxicogenomics Database, MeSH D018038

Interactions in context:
- [Sodium Selenite results in increased abundance of Selenium] inhibits the reaction [AS3MT protein results in increased methylation of sodium arsenite] (PMID 22575231)
